MNXR181712: aldehyde dehydrogenase [NAD(P)+]

Reaction: NADH (MNXM10) + butanoate (MNXM458) = (Z)-but-2-enal (MNXM1364432) + NAD(+) (MNXM8) + H2O (WATER)
Not balanced or not checked.
Compounds:
- NADH (MNXM10; chebi:57945), C21H27N7O14P2, charge -2, SMILES NC(=O)C1=CN([C@@H]2O[C@H](COP(=O)([O-])OP(=O)([O-])OC[C@H]3O[C@@H](N4C=NC5=C4N=CN=C5N)[C@H](O)[C@@H]3O)[C@@H](O)[C@H]2O)C=CC1
- butanoate (MNXM458; chebi:17968), C4H7O2, charge -1, SMILES CCCC(=O)[O-]
- (Z)-but-2-enal (MNXM1364432; metacycM:CPD-7600), C4H6O, charge 0, SMILES C/C=C\C=O
- NAD(+) (MNXM8; chebi:57540), C21H26N7O14P2, charge -1, SMILES NC(=O)C1=CC=C[N+]([C@@H]2O[C@H](COP(=O)([O-])OP(=O)([O-])OC[C@H]3O[C@@H](N4C=NC5=C4N=CN=C5N)[C@H](O)[C@@H]3O)[C@@H](O)[C@H]2O)=C1
- H2O (WATER; mnx:WATER), H2O, charge 0, SMILES [H]O[H]
EC numbers: 1.2.1.5 (aldehyde dehydrogenase [NAD(P)(+)])

The same reaction in each source database:
- ModelSEED rxn36395 (aldehyde dehydrogenase [NAD(P)+]; ALDEHYDE-DEHYDROGENASE-NADORNOP+-RXN.c.metaexp.BUTYRIC_ACID_CPD-7600_NAD_NADH; ALDH; aldehyde:NAD(P)+ oxidoreductase): H2O + NAD + (Z)-but-2-enal = NADH + Butyrate
